MLO127 (SGD:S000003800)
Organism: Saccharomyces cerevisiae S288C
Type: Gene Ontology causal activity model

Annotated activities:
- MLO127 has no recorded molecular function [no data found: GO_REF:0000015]
- MLO127 has no recorded biological process [no data found: GO_REF:0000015]
Other statements:
- MLO127 (located in mitochondrion) [high throughput direct assay: PMID 16823961]